# RUNDC3A
Organism: Homo sapiens
Identifier: Q59EK9
Protein name: RUN domain-containing protein 3A

Regulation collected from pathway and interaction resources:
1. Binding partners, no direction known: AP1M1 [HPRD, HuRI, IntAct, SPIKE; PMID 16189514, 25416956]; AP2M1 [HINT, HPRD, SPIKE; PMID 33961781, 16189514]; EIF3E [HPRD, HuRI, IntAct, SPIKE; PMID 16189514, 25416956]; GFI1B [HPRD, SPIKE; PMID 16713569]; RAP2A [HINT, HPRD, HuRI, Lit-BM-17; PMID 9523700]; RAP2B [HPRD, HuRI, IntAct, SPIKE; PMID 16189514, 25416956]

Intercellular roles and location: intracellular